MNXR192987: reaction in the MetaNetX namespace

Reaction: a mycofactocinol + formate = a mycofactocinone + formaldehyde + H2O
Not balanced or not checked.
Compounds:
- a mycofactocinol (MNXM1134531; metacycM:Mycofactocinols), C19H26NO8*, charge 0, SMILES [*]O[C@H]1[C@H](O)[C@@H](O)[C@H](OC2=CC=C(CC3NC(O)=C(O)C3(C)C)C=C2)O[C@@H]1CO
- formate (MNXM39; chebi:15740), CHO2, charge -1, SMILES [H]C(=O)[O-]
- a mycofactocinone (MNXM1134532; metacycM:Mycofactocinones), C19H24NO8*, charge 0, SMILES [*]O[C@H]1[C@H](O)[C@@H](O)[C@H](OC2=CC=C(CC3NC(=O)C(=O)C3(C)C)C=C2)O[C@@H]1CO
- formaldehyde (MNXM1364673; chebi:16842), CH2O, charge 0, SMILES [H]C([H])=O
- H2O (WATER; mnx:WATER), H2O, charge 0, SMILES [H]O[H]

The same reaction in each source database:
- MetaCyc RXN-21248: formaldehyde + a mycofactocinone + H2O => formate + a mycofactocinol + H+
